Ortholog: vacuolar protein sorting-associated protein 13D
KEGG ortholog K19527
Symbol: VPS13D

Diseases
Autosomal recessive spinocerebellar ataxias (H01891)

Functional classification
KEGG Orthology (KO) > Brite Hierarchies > Protein families: genetic information processing > Membrane trafficking
Membrane trafficking > Endosome - Golgi transport > Rab GTPases and associated proteins > Rab associated proteins

Genes in model organisms
Homo sapiens (human): VPS13D
Mus musculus (house mouse): Vps13d
Drosophila melanogaster (fruit fly): Vps13D
Caenorhabditis elegans (nematode): C25H3.11
Rattus norvegicus (rat): Vps13d
Danio rerio (zebrafish): vps13d

References
Velayos-Baeza A et al. Analysis of the human VPS13 gene family. Genomics 84:536-49 (2004) doi:10.1016/j.ygeno.2004.04.012
